MNXR133008: reaction in the MetaNetX namespace

Reaction: n-Valeraldoxime = Pentanenitrile + H2O
Mass and charge balanced.
Compounds:
- n-Valeraldoxime (MNXM168615; sabiorkM:20865), C5H11NO, charge 0, SMILES CCCC/C=N\O
- Pentanenitrile (MNXM22418; chebi:192304), C5H9N, charge 0, SMILES CCCCC#N
- H2O (WATER; mnx:WATER), H2O, charge 0, SMILES [H]O[H]
EC numbers: 4.3.1

The same reaction in each source database:
- SABIO-RK 6864: n-Valeraldoxime = H2O + n-Valeronitrile
